Pathway figure: Modeling Dose-response at Low Dose: A Systems Biology Approach for Ionization Radiation
Paper: Modeling Dose-response at Low Dose: A Systems Biology Approach for Ionization Radiation. Yuchao Zhao, et al. Dose Response. 2010;8(4):456-477. PMC2990064, F4
Automatic matches of the figure's words to Homo sapiens gene names (unchecked): BAX, BCL2, CDC25C

Caption: Signaling pathway of checkpoint control and IR-induced perturbation (The antagonism reaction governing G1/S checkpoint in the model takes place between CycE and Rb and the antagonism reaction governing G2/M checkpoint takes place between CycB and Wee1. P27 and Cdc25 contribute to the two checkpoint transitions, respectively. To describe the perturbation caused by IR, IR first induces double strand break (DSB), then DSB activates ATM by autophosphorylation. Phosphorylated ATM (ATMp) has repair function to DSB and it can also phosphorylate and activate the transcriptional factor p53. Activated p53p then transcriptionally activates p21, GADD45 and 1433 sigma. These are the genes that repress G1/S and G2/M transitions. p53 dependent signaling also mediates the entry into the apoptotic pathway through regulation of Bax and Bcl-2. Bax is pro-apoptotic and is transcriptionally activated by p53. Bcl-2 is anti-apoptotic and is transcriptionally repressed by p53. Both Bax and Bcl-2 signal to caspases, which are proteases at the core of the apoptotic machinery).
